gentiobiose degradation locus of Bifidobacterium animalis subsp. lactis (PUL0271)

Experimentally studied polysaccharide utilization locus (dbCAN-PUL).
Substrate: gentiobiose
Direction: degradation
Organism: Bifidobacterium animalis subsp. lactis
Genome: CP001515.1, 53714-59731
Loci: balac_0052-balac_0055
Evidence: RT-qPCR
PMID: 23663691
CAZyme families: GH30_1,GH42
Paper: Transcriptional analysis of oligosaccharide utilization by Bifidobacterium lactis Bl-04. 23663691, BMC Genomics. 2013 May 10;14:312. doi: 10.1186/1471-2164-14-312.

BACKGROUND: Probiotic bifidobacteria in combination with prebiotic carbohydrates have documented positive effects on human health regarding gastrointestinal disorders and improved immunity, however the selective routes of uptake remain unknown for most candidate prebiotics. The differential transcriptomes of Bifidobacterium animalis subsp. lactis Bl-04, induced by 11 potential prebiotic oligosaccharides were analyzed to identify the genetic loci involved in the uptake and catabolism of alpha- and beta-linked hexoses, and beta-xylosides. RESULTS: The overall transcriptome was modulated dependent on the type of glycoside (galactosides, glucosides or xylosides) utilized. Carbohydrate transporters of the major facilitator superfamily (induced by gentiobiose and beta-galacto-oligosaccharides (GOS)) and ATP-binding cassette (ABC) transporters (upregulated by cellobiose, GOS, isomaltose, maltotriose, melibiose, panose, raffinose, stachyose, xylobiose and beta-xylo-oligosaccharides) were differentially upregulated, together with glycoside hydrolases from families 1, 2, 13, 36, 42, 43 and 77. Sequence analysis of the identified solute-binding proteins that determine the specificity of ABC transporters revealed similarities in the breadth and selectivity of prebiotic utilization by bifidobacteria. CONCLUSION: This study identified the differential gene expression for utilization of potential prebiotics highlighting the extensive capabilities of Bifidobacterium lactis Bl-04 to utilize oligosaccharides. Results provide insights into the ability of this probiotic microbe to utilize indigestible carbohydrates in the human gastrointestinal tract.

Genes in order:

Balac_0052, 1-1527 (+): CAZyme, GH30_1
Balac_0053, 1653-3758 (-): CAZyme, GH42
Balac_0054, 4168-5322 (+): transporter, TC 2.A.1.2.93
Balac_0055, 5377-6018 (-): transcription factor, DBD-SUPERFAMILY + 0043143